boldenone
Bos taurus, Comparative Toxicogenomics Database, MeSH C013915

Interactions in context:
- [boldenone co-treated with 1,4-androstadiene-3,17-dione] results in increased expression of CYP4A11 mRNA (PMID 22713311)
